A biochemical reaction

Equation:
S-Adenosyl-L-methionine + Indole-3-acetate <=> S-Adenosyl-L-homocysteine + Methyl (indol-3-yl)acetate

Compounds:
- S-Adenosyl-L-methionine (C00019, C15H22N6O5S)
- S-Adenosyl-L-homocysteine (C00021, C14H20N6O5S)
- Indole-3-acetate (C00954, C10H9NO2)
- Methyl (indol-3-yl)acetate (C20635, C11H11NO2)

Substrate-product pairs:
- S-Adenosyl-L-methionine / S-Adenosyl-L-homocysteine (RC00003)
- Indole-3-acetate / Methyl (indol-3-yl)acetate (RC00460)

This reaction is S-adenosyl-L-methionine:(indol-3-yl)acetate O-methyltransferase.
KEGG reaction R10452

Enzymes:
- indole-3-acetate O-methyltransferase (EC 2.1.1.278)

Cross-references:
- RHEA: 36134
